Melanotransferrin (gene MFI2, UniProt P08582, HMDBP08698, locus 3q28-q29); also called CD228 antigen, Melanoma-associated antigen p97

Organism: Homo sapiens
Location: Lipid-anchor; GPI- anchor; Isoform 1:Cell membrane
General function: Involved in ferric iron binding
Specific function: Involved in iron cellular uptake. Seems to be internalized and then recycled back to the cell membrane. Binds a single atom of iron per subunit. Could also bind zinc
Domains: Transferrin (PF00405)

Associated metabolites
Fe2+

Gene Ontology
Component: extracellular region
Function: cation binding; ferric iron binding; iron ion binding; transition metal ion binding; binding; metal ion binding; ion binding
Process: cellular iron ion homeostasis; biological regulation; establishment of localization; cellular di-, tri-valent inorganic cation homeostasis; cellular cation homeostasis; cellular ion homeostasis; ion homeostasis; chemical homeostasis; homeostatic process; iron ion transport; transition metal ion transport; metal ion transport; cation transport; ion transport; transport; regulation of biological quality

References
PMID 15489334, PMID 2419904, PMID 2463331, PMID 8300636, PMID 7556058, PMID 1544447, PMID 1633859